EPHA10: pathway-derived functional interactions
Reactome functional interaction network. Organism: Homo sapiens.

- EPHA10 is functionally linked, without direction, to [same complex, shared input] EFNA1, EFNA2, EFNA3, EFNA4, EFNA5.
- EPHA10 is functionally linked, without direction, to [same complex] ADAM10.
- EPHA10 is functionally linked, without direction, to [shared input] EFNB1, EFNB2, EFNB3, EPHA1, EPHA2, EPHA3, EPHA4, EPHA5, EPHA6, EPHA7, EPHA8, EPHB1, EPHB2, EPHB3, EPHB4, EPHB6.